Possible Homo sapiens genes, matched automatically to the figure's text: KDM5A, POR, FKBP4, FBXL17, NR3C1, FKBP5, FOS, TRIM23, JUN, NASP

Caption: Gene network of T-ALL (early response) derived from GeneMANIA (a) and STRING (b) (NR3C1 interaction is highlighted). (a) A gene network from GeneMANIA shows the relationships for genes from the list (nodes) connected (with edges) according to the functional association networks from the databases. (b) The figure illustrates the protein interaction upon querying STRING protein network (evidence view) in Homo sapiens with 49 proteins. Additional information from other resources can be retrieved for each protein and interaction. Nodes represent proteins and different line colours denote the type of evidence for the interaction.
Paper: Integrated Analysis of Gene Network in Childhood Leukemia from Microarray and Pathway Databases. Amphun Chaiboonchoe, et al. Biomed Res Int. 2014;2014:278748. PMC4009339, Figure 3
Pathway figure: Gene network of T-ALL (early response) derived from GeneMANIA (a) and STRING (b) (NR3C1 interaction is highlighted)
